MNXR178489: RXN0-6466.c

Reaction: alpha,alpha-trehalose 6-phosphate (MNXM448) + CPLX0-7854 (MNXM507171) = CPLX0-8056 (MNXM507180)
Not balanced or not checked.

The same reaction in each source database:
- ModelSEED rxn28751 (RXN0-6466.c): Trehalose 6-phosphate + CPLX0-7854 = CPLX0-8056
